PMID:16699504 mouse
GO-CAM causal activity model. Organism: Mus musculus.
Gene products: Dhx38, Prdm1, Prmt5

Activities:
1. activity of Prdm1 [direct assay: PMID 16699504]
   occurs in: cytoplasm [PMID 16699504]
   part of: negative regulation of transcription by RNA polymerase II (occurs in primordial germ cell) [PMID 16699504]
2. activity of Prdm1 [direct assay: PMID 16699504]
   occurs in: nucleus [PMID 16699504]
   part of: negative regulation of transcription by RNA polymerase II (occurs in primordial germ cell) [PMID 16699504]
3. activity of Prmt5 [direct assay: PMID 16699504]
   part of: gene expression (input Dhx38) [PMID 16699504]
4. activity of Prdm1 [direct assay: PMID 16699504]
   part of: gene expression (input Dhx38) [PMID 16699504]
5. histone methyltransferase binding, enabled by Prdm1 [physical interaction: PMID 16699504]
6. protein binding, enabled by Prmt5 [physical interaction: PMID 16699504]
7. histone H4R3 methyltransferase activity, enabled by Prmt5 [direct assay: PMID 16699504]
8. histone H2AR3 methyltransferase activity, enabled by Prmt5 [direct assay: PMID 16699504]
Other statements:
- Prmt5 (located in cytoplasm) [direct assay: PMID 16699504]
- Prmt5 (located in nucleus) [direct assay: PMID 16699504]